Olfml2a (MGI:MGI:2444741)
GO-CAM causal activity model. Organism: Mus musculus.

Annotated activities:
- Olfml2a has extracellular matrix binding [direct assay: PMID 15836428]
- Olfml2a has identical protein binding; input Olfml2a [physical interaction: PMID 15836428]
- Olfml2a acts causally upstream of or within extracellular matrix organization [direct assay: PMID 18757743]
Other statements:
- Olfml2a (located in extracellular matrix) [direct assay: PMID 18757743]